MNXR118495: ferredoxin--NAD(P)+ reductase

Reaction: NAD(P) + 2 a reduced [2Fe-2S] ferredoxin = NAD(P)H + 2 an oxidized [2Fe-2S] ferredoxin
Not balanced or not checked.
Compounds:
- NAD(P) (MNXM137; metacycM:NAD-P-OR-NOP), C21H25N7O14P2*, charge -1, SMILES [*]O[C@@H]1[C@H](O)[C@@H](COP(=O)([O-])OP(=O)([O-])OC[C@H]2O[C@@H]([N+]3=CC=CC(C(N)=O)=C3)[C@H](O)[C@@H]2O)O[C@H]1N1C=NC2=C(N)N=CN=C21
- a reduced [2Fe-2S] ferredoxin (MNXM21524; metacycM:Reduced-2Fe-2S-Ferredoxins), Fe2S2*8, charge 1, SMILES [*][*][Fe+2]1([*][*])[S-2][Fe+3]([*][*])([*][*])[S-2]1
- NAD(P)H (MNXM162231; metacycM:NADH-P-OR-NOP), C21H26N7O14P2*, charge -2, SMILES [*]O[C@@H]1[C@H](O)[C@@H](COP(=O)([O-])OP(=O)([O-])OC[C@H]2O[C@@H](N3C=CCC(C(N)=O)=C3)[C@H](O)[C@@H]2O)O[C@H]1N1C=NC2=C1N=CN=C2N
- an oxidized [2Fe-2S] ferredoxin (MNXM20146; metacycM:Oxidized-2Fe-2S-Ferredoxins), Fe2S2*8, charge 2, SMILES [*][*][Fe+3]1([*][*])[S-2][Fe+3]([*][*])([*][*])[S-2]1
EC numbers: 1.18.1.7 (ferredoxin--NAD(P)(+) reductase (naphthalene dioxygenase ferredoxin-specific))

The same reaction in each source database:
- MetaCyc RXN-14040 (ferredoxin--NAD(P)+ reductase): 2 a reduced [2Fe-2S] ferredoxin + NAD(P)+ + H+ = 2 an oxidized [2Fe-2S] ferredoxin + NAD(P)H
- ModelSEED rxn44938 (ferredoxin--NAD(P)+ reductase): H+ + NAD-P-OR-NOP + 2 Reduced-2Fe-2S-Ferredoxins = NADH-P-OR-NOP + 2 Oxidized-2Fe-2S-Ferredoxins
